Kinetic measurements of one enzymatic reaction
Bacillus thermoproteolyticus: thermolysin (EC 3.4.24.27), npr (P00800). Source: Thermolysin: kinetic study with oligopeptides (PMID 4993757).
  - forward direction; rate law Michaelis-Menten; pH 7, 40 °C; kcat/Km(Phe-Gly-Leu-Ala) 1.15e+04 M^-1 s^-1, Km(Phe-Gly-Leu-Ala) 0.0046 M, kcat 53 s^-1, concentration(unknown compound) 0.0004 mg/ml, concentration(Phe-Gly-Leu-Ala) 0 to 0.025 M

Reaction: H2O + Phe-Gly-Leu-Ala <-> Phe-Gly + Leu-Ala (SABIO-RK)
MetaNetX Reaction: MNXR132396